Protein-N-terminal-L-threonine (cpd37229) in ModelSEED biochemistry

formula C4H9NO2R, charge 1; SMILES *C(=O)[C@@H]([NH3+])[C@@H](C)O

Synonyms: (2S,3R)-2-ammonio-3-hydroxybutanoyl; (2S,3R)-2-azaniumyl-3-hydroxybutanoyl; L-threonyl(1+); L-threonyl(1+) group; N-terminal L-threonine residue; a [protein] N-terminal L-threonine; an N-terminal L-threonyl-[protein]

MetaCyc Protein-N-terminal-L-threonine; ChEBI 64739

Formed in:
- H2O + L-methionyl-L-threonyl-Protein <=> L-Methionine + Protein-N-terminal-L-threonine (rxn47052)
Consumed in:
- Acetyl-CoA + Protein-N-terminal-L-threonine <=> CoA + H+ + Protein-N-terminal-N-Ac-L-threonine (rxn43909)